Mazindol
Mus musculus, Comparative Toxicogenomics Database, MeSH D008454

Mazindol binds to protein:
- Slc6a3 (PMID 11085313)

Interactions in context:
- NOS1 protein affects the reaction [Methamphetamine inhibits the reaction [Mazindol binds to SLC6A3 protein]] (PMID 11085313)
- Methamphetamine inhibits the reaction [Mazindol binds to SLC6A3 protein] (PMID 11085313)
